Biotransformation rule bt0005: vic-unsubstituted Aromatic -> vic-Dihydroxyaromatic (EAWAG-BBD)

Aerobic Likelihood: Likely
EAWAG-BBD Reaction(s):
- 1,1-Dichloro-2,2-bis(4'-chlorophenyl)ethylene (DDE) (ClC(Cl)=C(c1ccc(Cl)cc1)c1ccc(Cl)cc1) + O2 => 1,1-Dichloro-2-(dihydroxy-4'-chorophenyl)-2-(4'-chlorophenyl)ethylene (Oc1c(Cl)ccc(C(=C(Cl)Cl)c2ccc(Cl)cc2)c1O); catalysed by no enzyme named; reference: Hay AG, Focht DD. Appl Environ Microbiol (1998) 64(6): 2141-6.
- o-Xylene (Cc1ccccc1C) + O2 + 2e- + 2H+ => 3,4-Dimethylcatechol (Cc1ccc(O)c(O)c1C) + 2e- + 2H+; catalysed by o-xylene 3,4-dioxygenase (EC 1.14.-.-); via [3,4-Dimethylcyclohexa-3,5-diene-cis-1,2-dihydrodiol]; reference: Jang JY, Kim D, Bae HW, Choi KY, Chae JC, Zylstra GJ, Kim YM, Kim E. J Microbiol (2005) 43(4): 325-30.
- o-Xylene (Cc1ccccc1C) + O2 + 2e- + 2H+ => 4,5-Dimethylcatechol (Cc1cc(O)c(O)cc1C) + 2e- + 2H+; catalysed by o-xylene 4,5-dioxygenase (EC 1.14.-.-); via [4,5-Dimethylcyclohexa-3,5-diene-1,2-diol]; reference: Jang JY, Kim D, Bae HW, Choi KY, Chae JC, Zylstra GJ, Kim YM, Kim E. J Microbiol (2005) 43(4): 325-30.
Comments:
This rule handles the dioxygenation of vic-unsubstituted aromatics (bt0367) and subsequent oxidation to form the catechol derivative (bt0255).When there is more than one potential site of dioxygenation, all possible positions are given. All fused aromatic ring products with hydroxyl at 2,3 position are excluded. The aromatic hydrocarbon dioxygenases produce an activated dioxygen species that is thought to be sufficiently reactive to potentially functionalize most, if not all, aromatic ring carbon atoms (Lipscomb and Hoffman, 2005). Commonly, the position of dioxygenation will be determined by the orientation of the ring(s) in the enzyme's active site, which cannot be predicted. This rule does not act on heterocyclic aromatic rings except for some pyridines, and does not act on many aromatic carboxylates.
Similarities:
bt0042: 1-Nitro-2-unsubstituted aromatic --> vic-Dihydroxyaromatic
bt0055: 1-carboxy-2-unsubstituted Aromatic --> Catechol derivative
bt0065: 1-Amino-2-unsubstituted aromatic --> vic-Dihydroxyaromatic + Amine
bt0072: 1-Carboxy-2-haloaromatic --> 1,2-Dihydroxyaromatic
bt0128: 1-Sulfo-2-unsubstituted aromatic --> vic-Dihydroxyaromatic + Sulfonite
bt0353: mono-carbon-substituted Benzenoid --> 1-substituted-2,3-dihydroxy Benzenoid
bt0374: polynuclear Aromatic system --> 1,2-dioxygenation and cleavage at connecting atom
bt0437: Tetralin derivative --> 1,2-dihydroxytetralin derivative
Enzymes whose known reactions match this rule in silico (enviLink): naphthalene 2,3-dioxygenase (EC 1.14.-.-); 2,3-dihydro-2,3-dihydroxymetamitron dehydrogenase (EC 1.3.-.-);  (EC 1.3.1.-); chlorobenzene dihydrodiol dehydrogenase (EC 1.3.1.119); cis-1,2-dihydrobenzene-1,2-diol dehydrogenase (EC 1.3.1.19); trans-1,2-dihydrobenzene-1,2-diol dehydrogenase (EC 1.3.1.20); 2,3-dihydro-2,3-dihydroxybenzoate dehydrogenase (EC 1.3.1.28); cis-2,3-dihydrobiphenyl-2,3-diol dehydrogenase (EC 1.3.1.56); 2,3-dihydroxy-2,3-dihydro-p-cumate dehydrogenase (EC 1.3.1.58); phthalate 4,5-cis-dihydrodiol dehydrogenase (EC 1.3.1.64); cis-dihydroethylcatechol dehydrogenase (EC 1.3.1.66); 3-(cis-5,6-dihydroxycyclohexa-1,3-dien-1-yl)propanoate dehydrogenase (EC 1.3.1.87).